Biosynthesis of bassianolide in Beauveria bassiana

Organism: Beauveria bassiana (NCBI taxon 176275)
Biosynthetic class: NRPS, Type I
Locus: FJ439897.1
Annotation: completeness unknown, quality questionable.

Compounds
- bassianolide: C48H84N4O12, 908.6086 Da; SMILES CC(C)C[C@H]1C(=O)O[C@@H](C(=O)N([C@H](C(=O)O[C@@H](C(=O)N([C@H](C(=O)O[C@@H](C(=O)N([C@H](C(=O)O[C@@H](C(=O)N1C)C(C)C)CC(C)C)C)C(C)C)CC(C)C)C)C(C)C)CC(C)C)C)C(C)C; structure evidence: NMR [doi:10.1016/S0040-4039(01)83709-6]; Mass spectrometry [doi:10.1016/S0040-4039(01)83709-6]; database ids pubchem:163065, npatlas:NPA020314

Genes, in cluster order
- ACR78134.1 (205 aa, + strand): predicted Rab7-like GTPase
- ACR78135.1 (451 aa, + strand): predicted FadE2-like acyl-CoA dehydrogenase. predicted role: biosynthetic, additional; domains Acyl-CoA_dh_N, Acyl-CoA_dh_M, Acyl-CoA_dh_1
- ACR78136.1 (104 aa, + strand): hypothetical protein
- ACR78137.1 (371 aa, - strand): predicted GTPase
- ACR78138.1 (434 aa, + strand): predicted Gal4-like transcriptional regulator
- ACR78139.1 (388 aa, + strand): hypothetical protein. predicted role: biosynthetic, additional
- ACR78140.1 (563 aa, - strand): predicted cytochrome P450. predicted role: biosynthetic, additional; domains p450
- ACR78141.1 (223 aa, + strand): hypothetical protein
- Bsls (ACR78148.1; 3146 aa, + strand): BSLS. predicted role: biosynthetic; domain order Condensation_DCL - AMP-binding - PCP - Condensation_LCL - AMP-binding - nMT - PCP - PCP - Condensation_DCL
- ACR78142.1 (410 aa, - strand): predicted conidiospore surface protein
- ACR78143.1 (739 aa, - strand): predicted heterokaryon incompatibility protein
- ACR78144.1 (134 aa, - strand): hypothetical protein
- ACR78145.1 (138 aa, + strand): hypothetical protein
- ACR78146.1 (248 aa, - strand): predicted pyridoxamine phosphate oxidase
- ACR78147.1 (191 aa, - strand): predicted Gcn5-related N-acetyltransferase

Assembly line
Modules named Unk have no recorded position, so they may be out of order or listed twice.
Module Unk01 on Bsls (NRPS type1): adenylation selecting 2R-hydroxyisovaleric acid [Structure-based inference]. inactive
Module Unk02 on Bsls (NRPS type1): adenylation selecting leucine [Structure-based inference]. inactive

References: PMID 19285149, doi:10.1016/S0040-4039(01)83709-6